A biochemical reaction

Equation
15-cis-Phytoene + 2 Plastoquinone <=> 9,15,9'-tricis-zeta-Carotene + 2 Plastoquinol

Compounds
Plastoquinone (C02061, C8H8O2(C5H8)n)
15-cis-Phytoene (C05421, C40H64)
Plastoquinol (C16693, C8H10O2(C5H8)n)
9,15,9'-tricis-zeta-Carotene (C19764, C40H60)

Substrate-product pairs
Plastoquinone / Plastoquinol (RC01002)
15-cis-Phytoene / 9,15,9'-tricis-zeta-Carotene (RC03092)

The reaction described above: 15-cis-phytoene:plastoquinone oxidoreductase
KEGG reaction R09652

Enzymes
15-cis-phytoene desaturase (EC 1.3.5.5)

Orthologs
15-cis-phytoene desaturase (PDS, crtP, K02293): Arabidopsis PDS3

Comment
two-step reaction
see R09653+R09654

Cross-references
RHEA: 30290
